Sco-GEM: Polyamine metabolism
Organism: Streptomyces coelicolor A3(2)
1 reaction and 1 gene.
The model file names no subsystems; reactions are grouped by the subsystem or pathway that their identifiers have in BiGG, VMH, KEGG or MetaCyc, so a group may be only a fragment of its pathway.

1. N-carbamoylputrescine amidase (CMPA), EC 3.5.1.53
   N-Carbamoylputrescine + H2O + 2 H+ => CO2 + Ammonium + Putrescine  (cytoplasm)
   Genes: SC1A6.03 [SCO6414]
   Rhea 22287; KEGG R01152; MetaNetX MNXR96800